Relations of Homo sapiens MIR520G in Comparative Toxicogenomics Database, through Pathway Commons

MIR520G is affected by benzo[a]pyrene [PMID 27901495]; progesterone [PMID 22950660].